Regulon: NtrC regulon
Species: Sphingomonas wittichii RW1
Database: RegPrecise 3
Biological process: Nitrogen assimilation
Effector: Phosphorylated NtrB, signal histidine kinase
Regulator family: Fis
Regulator locus tag: Swit_0247
Regulog: NtrC - Sphingomonadales
Regulator type: Transcription factor
Regulation mode: activator (repressor)
Size: 7 genes in 3 operons
Method: comparative genomics reconstruction; positions are relative to the first gene's start codon

Regulated operons:
- glnB-glnA. Site: TGCCCATTTTTCAGGCA at -145 (score 5.4). Genes: glnB (Swit_4832): Glutamate synthase, large chain (EC 1.4.1.13); glnA (Swit_4831): Glutamine synthetase type I (EC 6.3.1.2).
- nifR3-ntrB-ntrC. Site: TGCCGCTTTTTTAGGCA at -27 (score 4.9). Genes: nifR3 (Swit_0245): Nitrogen assimilation transcriptional regulator NtrX, Fis family; ntrB (Swit_0246): Nitrogen regulation protein NR(II) (EC 2.7.3.-); ntrC (Swit_0247): Nitrogen regulation protein NR(I), Fis family.
- glnK-amtB. Sites: TGCCTAAAAAACGGGCA at -159 (score 5.4); GGCTCAACTTTTAGACA at -141 (score 4). Genes: glnK (Swit_1918): Nitrogen regulatory protein P-II; amtB (Swit_1917): Ammonium transporter.
